# References for The Photo-Switchable Interaction Regulated K+ Transmembrane Transport (PSI-KTT) Family (TC 1.D.337)

Li, C., Y. Wu, S. Bao, H. Li, Z. Xu, J. Yan, X. Yu, L. He, T. Zhang, W. Liu, S. Hou, Y. Zhang, J. Xu, T. Yan, T. Wang, Y. Yan, and J. Liu. (2025). Photo-Switchable Supramolecular Interactions Regulate K Transmembrane Transport and Cancer Cell Apoptosis. J. Am. Chem. Soc. 147: 14139-14153.